Organism: Mus musculus

Receptors in cell-cell communication lists:
1. Stra6 (Receptor for retinol uptake STRA6): listed by Cain 2020

Ligand: Polr2d
Protein name: DNA-directed RNA polymerase II subunit RPB4